Regulated entity: GNAT2
Type: protein
Organism: Homo sapiens
Identifier: P19087
Protein name: Guanine nucleotide-binding protein G(t) subunit alpha-2

Curated causal relations that act on it:
1. SMO (Protein smoothened) up-regulates GNAT2 by binding.
  Evidence (PMID 16885213; Homo sapiens): Consistent with its predicted topology, smo couples to a specific family of inhibitory g protein (gis) to regulate hh signaling.
  Evidence (PMID 23074268; Homo sapiens): Consistent with its predicted topology, smo couples to a specific family of inhibitory g protein (gis) to regulate hh signaling.